CPD-1109 (cpd22881) in ModelSEED biochemistry

formula C7H12NO6R, charge 0; SMILES *C(=O)N[C@@H]1C(O)O[C@H](CO)[C@@H](O)[C@@H]1O

Synonyms: an N-acyl-D-mannosamine

MetaCyc CPD-1109

Formed in:
- CPD-270 <=> CPD-1109 (rxn20231, EC 5.1.3.8)
Consumed in:
- NAD + CPD-1109 <=> NADH + H+ + CPD-154 (rxn20232, EC 1.1.1.233)
- ATP + CPD-1109 <=> ADP + H+ + CPD-841 (rxn20233, EC 2.7.1.60)